Organism: Pseudomonas aeruginosa PAO1
Location: Cytoplasmic
General function: metabolic process, NADP biosynthetic process
Specific function: NAD+ kinase activity

Gene Ontology:
Function: NAD+ kinase activity
Process: metabolic process; NADP biosynthetic process

Protein: conserved hypothetical protein (PA1572)